1-cyano-2-hydroxy-3-butene
Mus musculus, Comparative Toxicogenomics Database, MeSH C055903

1-cyano-2-hydroxy-3-butene results in decreased expression of protein modified form:
- Alb (PMID 17169977)
